Organism: Saccharomyces cerevisiae S288C
EC: 2.3.1.61
Location: Mitochondrion
General function: Involved in acyltransferase activity
Specific function: The 2-oxoglutarate dehydrogenase complex catalyzes the overall conversion of 2-oxoglutarate to succinyl-CoA and CO(2). It contains multiple copies of three enzymatic components:2- oxoglutarate dehydrogenase (E1), dihydrolipoamide succinyltransferase (E2) and lipoamide dehydrogenase (E3)

## Pathways
Citrate cycle (TCA cycle) (ec00020); Lysine degradation (ec00310)

## Metabolites
Coenzyme A; Succinyl-CoA

## Gene Ontology
Component: oxoglutarate dehydrogenase complex; macromolecular complex; protein complex
Function: S-acyltransferase activity; S-succinyltransferase activity; dihydrolipoyllysine-residue succinyltransferase activity; catalytic activity; transferase activity; transferase activity, transferring acyl groups; transferase activity, transferring acyl groups other than amino-acyl groups; acyltransferase activity
Process: metabolic process; cellular metabolic process; cofactor metabolic process; coenzyme metabolic process; acetyl-CoA metabolic process; acetyl-CoA catabolic process; tricarboxylic acid cycle

## References
PMID 2115121, PMID 9169867, PMID 14562106, PMID 17761666

Protein: Dihydrolipoyllysine-residue succinyltransferase component of 2-oxoglutarate dehydrogenase complex, mitochondrial (KGD2, YDR148C, UniProt P19262); also called 2-oxoglutarate dehydrogenase complex component E2, OGDC-E2, Dihydrolipoamide succinyltransferase component of 2-oxoglutarate dehydrogenase complex